MNXR192746: S-adenosyl-L-methionine:3,3'-di-O-methyl-4alpha-mannobiose 1-O-methyltransferase

Reaction: S-adenosyl-L-homocysteine + 1,3,3'-Tri-O-methyl-4alpha-mannobiose + H(+) = S-adenosyl-L-methionine + 3,3'-di-O-methyl-4alpha-mannobiose
Mass and charge balanced.
Compounds:
- S-adenosyl-L-homocysteine (MNXM1102167; chebi:57856), C14H20N6O5S, charge 0, SMILES NC1=NC=NC2=C1N=CN2[C@@H]1O[C@H](CSCC[C@H]([NH3+])C(=O)[O-])[C@@H](O)[C@H]1O
- 1,3,3'-Tri-O-methyl-4alpha-mannobiose (MNXM1130093; keggC:C22292), C15H28O11, charge 0, SMILES CO[C@H]1O[C@H](CO)[C@@H](O[C@H]2O[C@H](CO)[C@@H](O)[C@H](OC)[C@@H]2O)[C@H](OC)[C@@H]1O
- H(+) (MNXM1; mnx:PROTON), H, charge 1, SMILES [H+]
- S-adenosyl-L-methionine (MNXM1363767; chebi:59789), C15H23N6O5S, charge 1, SMILES C[S+](CC[C@H]([NH3+])C(=O)[O-])C[C@H]1O[C@@H](N2C=NC3=C2N=CN=C3N)[C@H](O)[C@@H]1O
- 3,3'-di-O-methyl-4alpha-mannobiose (MNXM748101; chebi:145745), C14H26O11, charge 0, SMILES CO[C@@H]1[C@H](O)[C@@H](O[C@H]2[C@H](OC)[C@H](O)[C@@H](O)O[C@@H]2CO)O[C@H](CO)[C@H]1O
EC numbers: 2.1.1.365 (MMP 1-O-methyltransferase)

The same reaction in each source database:
- KEGG R12632 (S-adenosyl-L-methionine:3,3'-di-O-methyl-4alpha-mannobiose 1-O-methyltransferase): S-Adenosyl-L-methionine + 3,3'-Di-O-methyl-4alpha-mannobiose <=> S-Adenosyl-L-homocysteine + 1,3,3'-Tri-O-methyl-4alpha-mannobiose
- MetaCyc RXN-21046: S-adenosyl-L-methionine + 3,3'-di-O-methyl-4alpha-mannobiose => 1,3,3'-tri-O-methyl-4alpha-mannobiose + S-adenosyl-L-homocysteine + H+
